RPS12 (ribosomal protein S12)
Signalling relations curated in SPIKE. Organism: Homo sapiens.

- Member of: 40S ribosomal complex (complex); Ribosomal proteins (family)
- Interacts with: ACTB (Y2H) [PMID 17145710]; MAP3K14 (Y2H) [PMID 14743216, 17145710]